Type: peptide

Targets:
Kv2.1 [Kcnb1] (gating inhibitor; pIC50 6.4; rat; PMID 17481690)
Nav1.5 [SCN5A] (gating inhibitor, voltage-dependent inhibition, selective; pKi 6.5; human; PMID 21665957)

Ligand: jingzhaotoxin-III